Relations of Homo sapiens XYLT1 in KEGG, through Pathway Commons
Pathway Commons derived these pairs by rule from the database's reactions. Any PMIDs belong to those reactions, and may not test the pair.

XYLT1 catalyses a step that follows the step catalysed by GXYLT1; OGT; POFUT1; POGLUT1; POMT1.
XYLT1 catalyses a step that precedes the step catalysed by AK3; B3GLCT; ENTPD3; ENTPD5; EXTL3; GBGT1; GCNT3; GCNT4; GXYLT1; LFNG; MGAT5B; OGT; PLOD3; PNPT1; POGLUT1; POMGNT1.